A drug

## Efficacy
- Pharmaceutic aid (emulsifying, surfactant)

The drug described above: Polyoxyl 35 castor oil (NF)
KEGG drug D05562
Also called: Emulphor EL620; Cremophor EL (TN)

## Cross-references
- CAS: 61791-12-6
- PubChem: 47207226
